phenolic lipids biosynthetic gene cluster from Azotobacter vinelandii DJ (MIBiG BGC0000284)

Organism: Azotobacter vinelandii DJ (NCBI taxon 322710)
Biosynthetic class: PKS
Locus: CP001157.1, positions 3041749-3053697
Annotation: completeness unknown, quality questionable.

Compounds
- phenolic lipids

Genes, in cluster order
- arsD (Avin_29520, ACO79119.1): Type I fatty acid synthase ArsD. predicted role: biosynthetic, additional; domain order ACPS
- arsC (Avin_29530, ACO79120.1): Type III polyketide synthase. predicted role: biosynthetic; domains Chal_sti_synt_C
- arsB (Avin_29550, ACO79121.1): Type III polyketide synthase. predicted role: biosynthetic; domains Chal_sti_synt_C
- arsA (Avin_29560, ACO79122.1): Type I fatty acid synthase ArsA. predicted role: biosynthetic; domain order PKS_KS(Hybrid-KS) - PKS_AT - PP-binding - PKS_KR

References: PMID 16597676